Curated chemical-gene interactions, Comparative Toxicogenomics Database
Organism: organism not stated

Interactions in context:
- the compound binds to and results in increased activity of CCKBR protein (PMID 8090802)

Compound: BC 264 (MeSH C084553)
